MNXR202496: phospholipid-hydroperoxide glutathione peroxidase

Reaction: (9S)-hydroperoxy-(10E,12Z)-octadecadienoate (MNXM1105885) + 2 glutathione (MNXM490899) = (9S)-hydroxy-(10E,12Z)-octadecadienoate (MNXM1364490) + glutathione disulfide (MNXM1371191) + H2O (WATER)
Mass and charge balanced.
Compounds:
- (9S)-hydroperoxy-(10E,12Z)-octadecadienoate (MNXM1105885; chebi:60955), C18H31O4, charge -1, SMILES CCCCC/C=C\C=C\[C@H](CCCCCCCC(=O)[O-])OO
- glutathione (MNXM490899; chebi:57925), C10H16N3O6S, charge -1, SMILES [NH3+][C@@H](CCC(=O)N[C@@H](CS)C(=O)NCC(=O)[O-])C(=O)[O-]
- (9S)-hydroxy-(10E,12Z)-octadecadienoate (MNXM1364490; chebi:77852), C18H31O3, charge -1, SMILES CCCCC/C=C\C=C\[C@@H](O)CCCCCCCC(=O)[O-]
- glutathione disulfide (MNXM1371191; chebi:58297), C20H30N6O12S2, charge -2, SMILES [NH3+][C@@H](CCC(=O)N[C@@H](CSSC[C@H](NC(=O)CC[C@H]([NH3+])C(=O)[O-])C(=O)NCC(=O)[O-])C(=O)NCC(=O)[O-])C(=O)[O-]
- H2O (WATER; mnx:WATER), H2O, charge 0, SMILES [H]O[H]
EC numbers: 1.11.1.12 (phospholipid-hydroperoxide glutathione peroxidase)

The same reaction in each source database:
- MetaCyc RXN-23463: (9S)-HPODE + 2 glutathione => 9(S)-HODE + glutathione disulfide + H2O
- Rhea 76687: (9S)-hydroperoxy-(10E,12Z)-octadecadienoate + 2 glutathione = (9S)-hydroxy-(10E,12Z)-octadecadienoate + glutathione disulfide + H2O
